N1,N5,N10-Tri-(hydroxyferuloyl)-spermidine (cpd18054) in ModelSEED biochemistry

formula C37H43N3O12, charge 0; SMILES COc1cc(/C=C/C(=O)NCCCCN(CCCNC(=O)/C=C/c2cc(O)c(O)c(OC)c2)C(=O)/C=C/c2cc(O)c(O)c(OC)c2)cc(O)c1O; InChIKey YVLXSHWZFBDIEL-SRDSWEMOSA-N

Synonyms: N1,N5,N10-tris-(5-hydroxyferuloyl)spermidine; trihydroxyferuloyl spermidine

KEGG C18072; MetaCyc CPD-11667

Formed in:
- N1,N5,N10-Triferuloyl spermidine => N1,N5,N10-Tri-(hydroxyferuloyl)-spermidine (rxn15890, EC 1.14.13.-)
- 3 O2 + N1,N5,N10-Triferuloyl spermidine + 3 Donor-H2 <=> 3 H2O + N1,N5,N10-Tri-(hydroxyferuloyl)-spermidine + 3 Acceptor (rxn21587, EC 1.14.-.-)
- 3 O2 + N1,N5,N10-Triferuloyl spermidine + 3 Reduced flavin <=> 3 H2O + 3 H+ + 3 Flavin + N1,N5,N10-Tri-(hydroxyferuloyl)-spermidine (rxn45367)
Consumed in:
- S-Adenosyl-L-methionine + N1,N5,N10-Tri-(hydroxyferuloyl)-spermidine <=> S-Adenosyl-homocysteine + H+ + N1,N5-Tri-di(hydroxyferuloyl)-N10-sinapoyl-spermidine (rxn15891, EC 2.1.1.-)
- S-Adenosyl-L-methionine + N1,N5,N10-Tri-(hydroxyferuloyl)-spermidine <=> S-Adenosyl-homocysteine + H+ + N',N''-bis(5-hydroxyferuloyl)-N'''-sinapoylspermidine (rxn21588, EC 2.1.1.-)